# 6-hydroxypseudooxynicotine dehydrogenase
EC 1.5.99.14
Class: Oxidoreductases > Acting on the CH-NH group of donors > With unknown physiological acceptors
Systematic name: 1-(6-hydroxypyridin-3-yl)-4-(methylamino)butan-1-one:acceptor 6-oxidoreductase (hydroxylating)

## Reaction
* 1-(6-hydroxypyridin-3-yl)-4-(methylamino)butan-1-one + acceptor + H2O = 1-(2,6-dihydroxypyridin-3-yl)-4-(methylamino)butan-1-one + reduced acceptor

## Reactions in KEGG
* 6-Hydroxypseudooxynicotine + Acceptor + H2O <=> 2,6-Dihydroxypseudooxynicotine + Reduced acceptor (R07514)

## Substrates
* 1-(6-hydroxypyridin-3-yl)-4-(methylamino)butan-1-one; acceptor; H2O

## Products
* 1-(2,6-dihydroxypyridin-3-yl)-4-(methylamino)butan-1-one; reduced acceptor

## Pathways
* Nicotinate and nicotinamide metabolism (map00760)
* Metabolic pathways (map01100)
* Microbial metabolism in diverse environments (map01120)

## Comment
* Contains a cytidylyl molybdenum cofactor [3]. The enzyme, which participates in the nicotine degradation pathway, has been characterized from the soil bacterium Arthrobacter nicotinovorans [1,2].

## Orthologs
* 6-hydroxypseudooxynicotine dehydrogenase subunit alpha (kdhA, K19185)
* 6-hydroxypseudooxynicotine dehydrogenase subunit gamma (kdhL, K19187)
* 6-hydroxypseudooxynicotine dehydrogenase subunit beta (kdhB, K19186)

## History
* EC 1.5.99.14 created 2012

## References
* Freudenberg W et al. Nicotine dehydrogenase from Arthrobacter oxidans: A molybdenum-containing hydroxylase. FEMS Microbiology Letters 52:13-18 (1988)
* Grether-Beck S et al. Structural analysis and molybdenum-dependent expression of the pAO1-encoded nicotine dehydrogenase genes of Arthrobacter nicotinovorans. Mol Microbiol 13:929-36 (1994) PMID:7815950
* Sachelaru P et al. A functional mobA gene for molybdopterin cytosine dinucleotide cofactor biosynthesis is required for activity and holoenzyme assembly of the heterotrimeric nicotine dehydrogenases of Arthrobacter nicotinovorans. Appl Environ Microbiol 72:5126-31 (2006) PMID:16820521
